Abcg2, Abcg1 mouse PMID:23436212
GO-CAM causal activity model. Organism: Mus musculus.
Gene products: Abcg1, Abcg2

Activities:
1. activity of Abcg2 [direct assay: PMID 23436212]
   is causally upstream of or within step 2 (xenobiotic transport) [direct assay: PMID 23436212]

2. xenobiotic transport
   GDC-0941, a PI3 kinase inhibitor

3. activity of Abcg1 [direct assay: PMID 23436212]
   is causally upstream of or within step 4 (xenobiotic transport) [direct assay: PMID 23436212]

4. xenobiotic transport
   GDC-0941, a PI3 kinase inhibitor